Pathway: tetrahydrofolate interconversion
Organism: Thermotoga sp. (strain RQ2)

Class: One-carbon metabolism

Member: Formate--tetrahydrofolate ligase, gene fhs (TRQ2_1058), UniProt B1LAQ7, EC 6.3.4.3
  (6S)-5,6,7,8-tetrahydrofolate + formate + ATP = (6R)-10-formyltetrahydrofolate + ADP + phosphate [RHEA:20221]
  Evidence for the pathway: by sequence model
Member: Bifunctional protein FolD, gene folD (TRQ2_1057), UniProt B1LAQ6, EC 1.5.1.5, 3.5.4.9
  (6R)-5,10-methylene-5,6,7,8-tetrahydrofolate + NADP(+) = (6R)-5,10-methenyltetrahydrofolate + NADPH [RHEA:22812]
  (6R)-5,10-methenyltetrahydrofolate + H2O = (6R)-10-formyltetrahydrofolate + H(+) [RHEA:23700]
  Evidence for the pathway: by sequence model
Member: Serine hydroxymethyltransferase, gene glyA (TRQ2_0207), UniProt B1L7Y6, EC 2.1.2.1
  (6R)-5,10-methylene-5,6,7,8-tetrahydrofolate + glycine + H2O = (6S)-5,6,7,8-tetrahydrofolate + L-serine [RHEA:15481]
  Cofactors: pyridoxal 5'-phosphate
  Location: Cytoplasm
  Function: Catalyzes the reversible interconversion of serine and glycine with tetrahydrofolate (THF) serving as the one-carbon carrier. This reaction serves as the major source of one-carbon groups required for the biosynthesis of purines, thymidylate, methionine, and other important biomolecules. Also exhibits THF-independent aldolase activity toward beta-hydroxyamino acids, producing glycine and aldehydes, via a retro-aldol mechanism.
  Evidence for the pathway: by sequence model
